MNXR187775: reaction in the MetaNetX namespace

Reaction: 1-hexadecanoyl-2-tetradecanoyl-sn-glycero-3-phosphate + ACP = O-(S-tetradecanoylpantetheine-4'-phosphoryl)-L-serine residue + 1-hexadecanoyl-sn-glycero-3-phosphate
Not balanced or not checked.
Compounds:
- 1-hexadecanoyl-2-tetradecanoyl-sn-glycero-3-phosphate (MNXM66466; chebi:72858), C33H63O8P, charge -2, SMILES CCCCCCCCCCCCCCCC(=O)OC[C@H](COP(=O)([O-])[O-])OC(=O)CCCCCCCCCCCCC
- ACP (MNXM740696; seedM:cpd11493)
- O-(S-tetradecanoylpantetheine-4'-phosphoryl)-L-serine residue (MNXM728549; chebi:78477), C28H51N3O9PS*2, charge -1, SMILES [*]N[C@@H](COP(=O)([O-])OCC(C)(C)[C@@H](O)C(=O)NCCC(=O)NCCSC(=O)CCCCCCCCCCCCC)C([*])=O
- 1-hexadecanoyl-sn-glycero-3-phosphate (MNXM732965; chebi:57518), C19H37O7P, charge -2, SMILES CCCCCCCCCCCCCCCC(=O)OC[C@@H](O)COP(=O)([O-])[O-]

The same reaction in each source database:
- ModelSEED rxn48034: 1-Palmitoylglycerol 3-phosphate + Myristoyl-ACPs = ACP + 1-palmitoyl-2-myristoyl phosphatidate
